Organism: Zymomonas mobilis subsp. mobilis (strain ATCC 31821 / ZM4 / CP4)

Sub-pathway: L-valine from pyruvate
Step 2 of 4: Ketol-acid reductoisomerase (NADP(+)), gene ilvC (ZMO1141), UniProt Q9X5F8, EC 1.1.1.86
  (2R)-2,3-dihydroxy-3-methylbutanoate + NADP(+) = (2S)-2-acetolactate + NADPH + H(+) [RHEA:22068]
  (2R,3R)-2,3-dihydroxy-3-methylpentanoate + NADP(+) = (S)-2-ethyl-2-hydroxy-3-oxobutanoate + NADPH + H(+) [RHEA:13493]
  Cofactors: Mg(2+)
  Evidence for the pathway: by sequence model
Step 3 of 4: Dihydroxy-acid dehydratase, gene ilvD (ZMO1792), UniProt Q5NLJ4, EC 4.2.1.9
  (2R)-2,3-dihydroxy-3-methylbutanoate => 3-methyl-2-oxobutanoate + H2O [RHEA:24809]
  (2R,3R)-2,3-dihydroxy-3-methylpentanoate => (S)-3-methyl-2-oxopentanoate + H2O [RHEA:27694]
  Cofactors: [2Fe-2S] cluster, Mg(2+)
  Evidence for the pathway: by sequence model

Pathway: L-valine biosynthesis (amino-acid biosynthesis) in Zymomonas mobilis subsp. mobilis (strain ATCC 31821 / ZM4 / CP4).
